Pathway figure: Effect of ECT on MAPK, AhR, and NFKB signaling pathways in CS-induced lung injury in mice
Paper: Eurotium cristatum Fermented Loose Dark Tea Ameliorates Cigarette Smoke-Induced Lung Injury by MAPK Pathway and Enhances Hepatic Metabolic Detoxification by PXR/AhR Pathway in Mice. Xiang-Xiang Huang, et al. Oxid Med Cell Longev. 2021;2021:6635080. PMC7972846, Figure 7
Candidate Homo sapiens genes, from OCR of the figure and alias matching: ECT, AHR, IL16, CS

Caption: (a) Effect of ECT on MAPK, AhR, and NF-κB signaling pathways in CS-induced lung injury in mice. CS upregulates the expression of MAPK and NF-κB proteins but inhibits expression of AhR protein in the lung. It also induces secretion of proinflammatory cytokines. CS also induces oxidative stress and inflammation, causing lung injury. However, ECT ameliorated the lung injury. (b) Effect of ECT on MAPK, PXR, AhR, and NF-κB signaling pathways in CS-induced liver injury in mice. CS activated the MAPK and NF-κB signaling pathways, inhibited the expression of PXR and AhR proteins and the expression of CYP450-related genes, released proinflammatory cytokines, and disrupted metabolic detoxification processes in the liver. However, ECT may enhance the hepatic metabolic detoxification.
